Glycolysis in Plasmodium falciparum (isolate 3D7)

Class: Carbohydrate degradation

Sub-pathway: D-glyceraldehyde 3-phosphate and glycerone phosphate from D-glucose
Step 4 of 4: Fructose-bisphosphate aldolase, gene FBPA, UniProt Q7KQL9, EC 4.1.2.13
  beta-D-fructose 1,6-bisphosphate = D-glyceraldehyde 3-phosphate + dihydroxyacetone phosphate [RHEA:14729] PMID:26289816
  Regulation: The cytoplasmic tail of TRAP and probably other adhesins acts as a competitive inhibitor as the binding sites of the glycolytic substrate fructose 1,6-bisphosphate and TRAP partially overlap.
  Location: Cytoplasm. Membrane; Peripheral membrane protein; Cytoplasmic side. Host cell membrane; Peripheral membrane protein; Cytoplasmic side
  Function: Plays a key role in glycolysis by catalyzing the cleavage of fructose 1,6-bisphosphate into dihydroxyacetone phosphate and glyceraldehyde 3-phosphate (PubMed:26289816). Independently of its catalytic activity, connects the actin filaments, and thus the actomyosin motor, to cell surface adhesins of the thrombospondin-related anonymous protein (TRAP), the erythrocyte binding ligand (EBL) and reticulocyte binding homolog (RH) protein families; this interaction is probably involved in transducing the motor force across the parasite surface required for sporozoite and ookinete gliding motility and merozoite invasion (Probable) (PubMed:22991428, PubMed:25261592). Stimulates actin polymerization (PubMed:25261592).
  Evidence for the pathway: experimental (PMID:26289816)

Sub-pathway: D-glyceraldehyde 3-phosphate from glycerone phosphate
Step 1 of 1: Triosephosphate isomerase, gene TPI, UniProt Q7KQM0, EC 5.3.1.1
  D-glyceraldehyde 3-phosphate => dihydroxyacetone phosphate [RHEA:18585]
  Function: Catalyzes the interconversion of glyceraldehyde 3-phosphate and dihydroxyacetone phosphate in the glycolytic and gluconeogenic pathways.
  Evidence for the pathway: by similarity

Sub-pathway: pyruvate from D-glyceraldehyde 3-phosphate
Step 2 of 5: Phosphoglycerate kinase, gene PGK, UniProt P27362, EC 2.7.2.3
  (2R)-3-phosphoglycerate + ATP = (2R)-3-phospho-glyceroyl phosphate + ADP [RHEA:14801] PMID:15158737
  Cofactors: Mg(2+)
Step 4 of 5: Enolase, gene ENO, UniProt Q8IJN7, EC 4.2.1.11
  (2R)-2-phosphoglycerate <=> phosphoenolpyruvate + H2O [RHEA:10164] PMID:19268421, PMID:25787157
  Cofactors: Mg(2+)
  Location: Cytoplasm. Nucleus. Cytoplasm, cytoskeleton. Cell surface. Cell membrane; Peripheral membrane protein; Cytoplasmic side. Vacuole
  Function: Glycolytic enzyme that catalyzes the conversion of 2-phosphoglycerate to phosphoenolpyruvate (PubMed:19268421, PubMed:25787157). In addition to glycolysis, involved in various processes such as parasite development and invasion (By similarity). Plays an essential role during ookinete invasion of the mosquito vector midgut by mediating the interaction of the ookinete with the midgut epithelium and, further, by binding to mammalian host plasminogen in the blood meal, whose conversion to active plasmin promotes the invasion process (By similarity).
  Evidence for the pathway: curator inference (PMID:19268421)
